SLC6A11 (Homo sapiens): relations recorded in Recon X
These relations were computed from reaction records, so a cited paper may support only one of the underlying steps.

SLC6A11 catalyses a step that follows the step catalysed by ALDH9A1 [PMID 8786138, 12719981]; ATP1A1 [PMID 2387399, 2430951, 2477373, 2559024, 2838329, 7874447 and 17 more]; ATP1A2 [PMID 2387399, 2430951, 2477373, 2559024, 2838329, 7874447 and 17 more]; ATP1A3 [PMID 2387399, 2430951, 2477373, 2559024, 2838329, 7874447 and 17 more]; ATP1A4 [PMID 2387399, 2430951, 2477373, 2559024, 2838329, 7874447 and 17 more]; ATP1B1 [PMID 2387399, 2430951, 2477373, 2559024, 2838329, 7874447 and 17 more]; ATP1B2 [PMID 2387399, 2430951, 2477373, 2559024, 2838329, 7874447 and 17 more]; ATP1B3 [PMID 2387399, 2430951, 2477373, 2559024, 2838329, 7874447 and 17 more]; ATP1B4 [PMID 8833915, 9159180, 10456317, 12719981]; CLTRN [PMID 12719981, 15632147, 18195088, 18400692, 19184091, 19657969]; GAD1 [PMID 1924293, 2387399, 7874447, 8088791, 10973981, 11017172 and 4 more]; GAD2 [PMID 1924293, 2387399, 7874447, 8088791, 10973981, 11017172 and 4 more]; RRM1 [PMID 1324004, 2206910, 12719981, 14722772, 15166008, 16956961 and 2 more]; RRM2 [PMID 1324004, 2206910, 12719981, 14722772, 15166008, 16956961 and 2 more]; RRM2B [PMID 1324004, 2206910, 12719981, 14722772, 15166008, 16956961 and 2 more]; SLC10A2 [PMID 6469982, 7592981, 8132774, 9109432, 12719981, 12851823 and 1 more]; SLC12A1 [PMID 7629105, 8640224, 10617769, 12657561, 12719981, 12739168]; SLC12A3 [PMID 8528245, 8670281, 8812482, 12719981, 12739168]; SLC13A1 [PMID 10811962, 11161786, 12719981]; SLC13A2 [PMID 8946005, 8967342, 12177002, 12445824, 12719981]; SLC13A3 [PMID 10099705, 10794676, 12719981]; SLC13A4 [PMID 10535998, 12719981, 15607730]; SLC13A5 [PMID 8946005, 8967342, 12177002, 12445824, 12719981]; SLC17A1 [PMID 8815811, 12719981, 12750889, 12759754, 12811560]; SLC17A2 [PMID 8815811, 12719981, 12750889, 12759754, 12811560].
SLC6A11 catalyses a step that follows the step catalysed by SLC17A3 [PMID 8815811, 12719981, 12750889, 12759754, 12811560]; SLC17A4 [PMID 8815811, 12719981, 12750889, 12759754, 12811560]; SLC1A1 [PMID 12719981, 14530974]; SLC1A2 [PMID 12719981, 14530974]; SLC1A4 [PMID 11824937, 12719981, 14502423, 14530974]; SLC1A5 [PMID 12719981, 14530974]; SLC1A6 [PMID 12719981, 14530974]; SLC1A7 [PMID 12719981, 14530974]; SLC20A1 [PMID 8815811, 12719981, 12750889, 12759754, 12811560]; SLC22A5 [PMID 10747860, 10891391, 10930503, 11133652, 11325958, 12719981 and 1 more]; SLC23A1 [PMID 10471399, 10556483, 10556521, 10631088, 11396616, 12719981 and 3 more]; SLC24A2 [PMID 9478004, 10484410, 10662833, 11294880, 12379639, 12719981 and 1 more]; SLC24A3 [PMID 9478004, 10484410, 10662833, 11294880, 12379639, 12719981 and 1 more]; SLC25A20 [PMID 10823827, 12719981]; SLC27A2 [PMID 10479480, 12719981, 12856180, 15522816]; SLC27A3 [PMID 9878842, 12719981, 12856180, 15522816]; SLC27A4 [PMID 9878842, 12719981, 12856180, 15522816]; SLC27A5 [PMID 10479480, 12719981, 12856180, 15522816]; SLC28A2 [PMID 12719981, 12856181]; SLC28A3 [PMID 12719981, 12856181]; SLC32A1 [PMID 2387399, 7874447, 10973981, 11017172, 12719981, 12750892 and 3 more]; SLC34A2 [PMID 8815811, 12719981, 12750889, 12759754, 12811560]; SLC34A3 [PMID 8815811, 12719981, 12750889, 12759754, 12811560]; SLC36A1 [PMID 11390972, 11959859, 12719981]; SLC38A1 [PMID 1348489, 1376926, 7534987, 8954799, 10391915, 10747860 and 10 more].
SLC6A11 catalyses a step that follows the step catalysed by SLC38A2 [PMID 1348489, 7534987, 8954799, 10747860, 10891391, 10930503 and 8 more]; SLC38A3 [PMID 10823827, 12719981, 12845534, 18195088]; SLC38A4 [PMID 1348489, 1376926, 7534987, 8954799, 10391915, 10747860 and 10 more]; SLC38A5 [PMID 10823827, 12719981, 12845534, 18195088]; SLC3A1 [PMID 12719981, 14770310]; SLC3A2 [PMID 1348489, 1376926, 7534987, 8954799, 10391915, 10891391 and 10 more]; SLC4A10 [PMID 2387399, 7874447, 10362779, 10973981, 12719981, 14722772 and 2 more]; SLC4A7 [PMID 2387399, 7874447, 7945388, 9235899, 9651366, 10347222 and 13 more]; SLC4A8 [PMID 2387399, 7874447, 10362779, 10973981, 11133997, 12719981 and 3 more]; SLC5A1 [PMID 1372904, 2490366, 7537337, 7789985, 8063771, 8559252 and 11 more]; SLC5A10 [PMID 1372904, 1415574, 7537337, 7789985, 8282810, 11133510 and 4 more]; SLC5A11 [PMID 1372904, 7537337, 7789985, 12039040, 12133831, 12719981 and 2 more]; SLC5A12 [PMID 1372904, 1415574, 7537337, 7789985, 8282810, 11133510 and 4 more]; SLC5A2 [PMID 1372904, 1415574, 7537337, 7789985, 8282810, 11133510 and 4 more]; SLC5A3 [PMID 1372904, 1415574, 2490366, 7537337, 7789985, 8063771 and 15 more]; SLC5A5 [PMID 1372904, 2490366, 7537337, 7789985, 8063771, 8559252 and 9 more]; SLC5A7 [PMID 11027560, 11068039, 12675135, 12719981]; SLC5A9 [PMID 1372904, 1415574, 7537337, 7789985, 8282810, 11133510 and 5 more]; SLC6A12 [PMID 12719981]; SLC6A14 [PMID 1348489, 1376926, 7534987, 8954799, 10391915, 10747860 and 12 more]; SLC6A2 [PMID 12719981]; SLC6A20 [PMID 12719981, 15632147, 18195088, 18400692, 19184091, 19657969]; SLC6A3 [PMID 12719981]; SLC6A4 [PMID 12719981]; SLC6A5 [PMID 12719981].
SLC6A11 catalyses a step that follows the step catalysed by SLC6A6 [PMID 1324004, 2206910, 8010975, 12719981, 15166008, 16956961 and 2 more]; SLC6A7 [PMID 12719981]; SLC6A8 [PMID 12719981]; SLC7A1 [PMID 1348489, 1376926, 7534987, 8954799, 10391915, 10747860 and 10 more]; SLC7A2 [PMID 1348489, 1376926, 7534987, 8954799, 10391915, 10747860 and 10 more]; SLC7A3 [PMID 1348489, 1376926, 7534987, 8954799, 10391915, 10747860 and 10 more]; SLC7A5 [PMID 12719981, 14770309, 14770310]; SLC7A6 [PMID 11546643, 12719981, 14770309, 14770310, 18195088]; SLC7A7 [PMID 11546643, 12719981, 14770310, 18195088]; SLC7A9 [PMID 12719981, 12811560]; SLC8A2 [PMID 2484986, 12406570, 12719981]; SLC9A1 [PMID 2536298, 2581505, 7631746, 7759094, 8199403, 8595899 and 4 more]; SLC9A2 [PMID 2536298, 2581505, 7631746, 7759094, 8199403, 8595899 and 4 more]; SLC9A3 [PMID 2536298, 2581505, 7631746, 7759094, 8199403, 8595899 and 4 more]; SLC9A4 [PMID 2536298, 2581505, 7631746, 7759094, 8199403, 8595899 and 4 more]; SLC9A7 [PMID 11279194, 12719981, 15522866]; SLC9A8 [PMID 11279194, 12719981, 15522866].
SLC6A11 catalyses a step that precedes the step catalysed by ATP1A1 [PMID 2387399, 2430951, 2477373, 2559024, 2838329, 7874447 and 17 more]; ATP1A2 [PMID 2387399, 2430951, 2477373, 2559024, 2838329, 7874447 and 17 more]; ATP1A3 [PMID 2387399, 2430951, 2477373, 2559024, 2838329, 7874447 and 17 more]; ATP1A4 [PMID 2387399, 2430951, 2477373, 2559024, 2838329, 7874447 and 17 more]; ATP1B1 [PMID 2387399, 2430951, 2477373, 2559024, 2838329, 7874447 and 17 more]; ATP1B2 [PMID 2387399, 2430951, 2477373, 2559024, 2838329, 7874447 and 17 more]; ATP1B3 [PMID 2387399, 2430951, 2477373, 2559024, 2838329, 7874447 and 17 more]; ATP1B4 [PMID 8833915, 9159180, 10456317, 12719981]; CLTRN [PMID 12719981, 15632147, 18195088, 18400692, 19184091, 19657969]; RRM1 [PMID 1324004, 2206910, 12719981, 14722772, 15166008, 16956961 and 2 more]; RRM2 [PMID 1324004, 2206910, 12719981, 14722772, 15166008, 16956961 and 2 more]; RRM2B [PMID 1324004, 2206910, 12719981, 14722772, 15166008, 16956961 and 2 more]; SLC10A2 [PMID 6469982, 7592981, 8132774, 9109432, 12719981, 12851823 and 1 more]; SLC12A1 [PMID 7629105, 8640224, 10617769, 12657561, 12719981, 12739168]; SLC12A3 [PMID 8528245, 8670281, 8812482, 12719981, 12739168]; SLC13A1 [PMID 10811962, 11161786, 12719981]; SLC13A2 [PMID 8946005, 8967342, 12177002, 12445824, 12719981]; SLC13A3 [PMID 10099705, 10794676, 12719981]; SLC13A4 [PMID 10535998, 12719981, 15607730]; SLC13A5 [PMID 8946005, 8967342, 12177002, 12445824, 12719981]; SLC17A1 [PMID 8815811, 12719981, 12750889, 12759754, 12811560]; SLC17A2 [PMID 8815811, 12719981, 12750889, 12759754, 12811560]; SLC17A3 [PMID 2387399, 7874447, 7945388, 8815811, 10973981, 12719981 and 6 more]; SLC17A4 [PMID 8815811, 12719981, 12750889, 12759754, 12811560]; SLC1A1 [PMID 12719981, 14530974].
SLC6A11 catalyses a step that precedes the step catalysed by SLC1A2 [PMID 12719981, 14530974]; SLC1A4 [PMID 11824937, 12719981, 14502423, 14530974]; SLC1A5 [PMID 12719981, 14530974]; SLC1A6 [PMID 12719981, 14530974]; SLC1A7 [PMID 12719981, 14530974]; SLC20A1 [PMID 8815811, 12719981, 12750889, 12759754, 12811560]; SLC22A5 [PMID 10747860, 10891391, 10930503, 11133652, 11325958, 12719981 and 1 more]; SLC23A1 [PMID 10471399, 10556483, 10556521, 10631088, 11396616, 12719981 and 3 more]; SLC24A2 [PMID 9478004, 10484410, 10662833, 11294880, 12379639, 12719981 and 1 more]; SLC24A3 [PMID 9478004, 10484410, 10662833, 11294880, 12379639, 12719981 and 1 more]; SLC25A20 [PMID 10823827, 12719981]; SLC27A2 [PMID 10479480, 12719981, 12856180, 15522816]; SLC27A3 [PMID 9878842, 12719981, 12856180, 15522816]; SLC27A4 [PMID 9878842, 12719981, 12856180, 15522816]; SLC27A5 [PMID 10479480, 12719981, 12856180, 15522816]; SLC28A2 [PMID 12719981, 12856181]; SLC28A3 [PMID 12719981, 12856181]; SLC32A1 [PMID 2387399, 7874447, 10973981, 12719981, 12750892, 15383652 and 1 more]; SLC34A2 [PMID 8815811, 12719981, 12750889, 12759754, 12811560]; SLC34A3 [PMID 8815811, 12719981, 12750889, 12759754, 12811560]; SLC36A1 [PMID 11390972, 11959859, 12719981]; SLC38A1 [PMID 1348489, 1376926, 7534987, 8954799, 10391915, 10747860 and 10 more]; SLC38A2 [PMID 1348489, 7534987, 8954799, 10747860, 10891391, 10930503 and 8 more]; SLC38A3 [PMID 10823827, 12719981, 12845534, 18195088]; SLC38A4 [PMID 1348489, 1376926, 7534987, 8954799, 10391915, 10747860 and 10 more].
SLC6A11 catalyses a step that precedes the step catalysed by SLC38A5 [PMID 10823827, 12719981, 12845534, 18195088]; SLC3A1 [PMID 12719981, 14770310]; SLC3A2 [PMID 1348489, 1376926, 7534987, 8954799, 10391915, 10891391 and 10 more]; SLC4A10 [PMID 2387399, 7874447, 10362779, 10973981, 12719981, 14722772 and 2 more]; SLC4A7 [PMID 2387399, 7874447, 7945388, 9235899, 9651366, 10347222 and 13 more]; SLC4A8 [PMID 2387399, 7874447, 10362779, 10973981, 11133997, 12719981 and 3 more]; SLC5A1 [PMID 1372904, 2490366, 7537337, 7789985, 8063771, 8559252 and 11 more]; SLC5A10 [PMID 1372904, 1415574, 7537337, 7789985, 8282810, 11133510 and 4 more]; SLC5A11 [PMID 1372904, 7537337, 7789985, 12039040, 12133831, 12719981 and 2 more]; SLC5A12 [PMID 1372904, 1415574, 7537337, 7789985, 8282810, 11133510 and 4 more]; SLC5A2 [PMID 1372904, 1415574, 7537337, 7789985, 8282810, 11133510 and 4 more]; SLC5A3 [PMID 1372904, 1415574, 2490366, 7537337, 7789985, 8063771 and 15 more]; SLC5A5 [PMID 1372904, 2490366, 7537337, 7789985, 8063771, 8559252 and 9 more]; SLC5A7 [PMID 11027560, 11068039, 12675135, 12719981]; SLC5A9 [PMID 1372904, 1415574, 7537337, 7789985, 8282810, 11133510 and 5 more]; SLC6A12 [PMID 12719981]; SLC6A14 [PMID 1348489, 1376926, 7534987, 8954799, 10391915, 10747860 and 12 more]; SLC6A2 [PMID 12719981]; SLC6A20 [PMID 12719981, 15632147, 18195088, 18400692, 19184091, 19657969]; SLC6A3 [PMID 12719981]; SLC6A4 [PMID 12719981]; SLC6A5 [PMID 12719981]; SLC6A6 [PMID 1324004, 2206910, 8010975, 12719981, 15166008, 16956961 and 2 more]; SLC6A7 [PMID 12719981]; SLC6A8 [PMID 12719981].
SLC6A11 catalyses a step that precedes the step catalysed by SLC7A1 [PMID 1348489, 1376926, 7534987, 8954799, 10391915, 10747860 and 10 more]; SLC7A2 [PMID 1348489, 1376926, 7534987, 8954799, 10391915, 10747860 and 10 more]; SLC7A3 [PMID 1348489, 1376926, 7534987, 8954799, 10391915, 10747860 and 10 more]; SLC7A5 [PMID 12719981, 14770309, 14770310]; SLC7A6 [PMID 11546643, 12719981, 14770309, 14770310, 18195088]; SLC7A7 [PMID 11546643, 12719981, 14770310, 18195088]; SLC7A9 [PMID 12719981, 12811560]; SLC8A2 [PMID 2484986, 12406570, 12719981]; SLC9A1 [PMID 2536298, 2581505, 7631746, 7759094, 8199403, 8595899 and 4 more]; SLC9A2 [PMID 2536298, 2581505, 7631746, 7759094, 8199403, 8595899 and 4 more]; SLC9A3 [PMID 2536298, 2581505, 7631746, 7759094, 8199403, 8595899 and 4 more]; SLC9A4 [PMID 2536298, 2581505, 7631746, 7759094, 8199403, 8595899 and 4 more]; SLC9A7 [PMID 2387399, 7874447, 7945388, 10973981, 11279194, 11940519 and 4 more]; SLC9A8 [PMID 2387399, 7874447, 7945388, 10973981, 11279194, 12719981 and 3 more].
SLC6A11 controls transport of the chemical 4-Aminobutanoate [PMID 12719981]; Sodium [PMID 12719981].